Relations of Homo sapiens LINC01888 in Comparative Toxicogenomics Database, through Pathway Commons

LINC01888 is affected by S-(1,2-dichlorovinyl)-L-cysteine [PMID 35811015]; lipopolysaccharide [PMID 35811015].